Enzyme: peptidyl-Asp metalloendopeptidase
EC 3.4.24.33
Class: Hydrolases > Acting on peptide bonds (peptidases) > Metalloendopeptidases
Also called: endoproteinase Asp-N; peptidyl-Asp metalloproteinase

## Reaction
  Cleavage of Xaa!Asp, Xaa!Glu and Xaa!cysteic acid bonds

## Comment
  A metalloenzyme isolated from Pseudomonas fragi. Useful in protein sequencing applications because of its limited specificity. In peptidase family M72.

## Orthologs
  peptidyl-Asp metalloendopeptidase (K23743)

## History
  EC 3.4.24.33 created 1992

## References
  Porzio MA and Pearson AM. Isolation of an extracellular neutral proteinase from Pseudomonas fragi. Biochim Biophys Acta 384:235-41 (1975) PMID:236771
  Drapeau GR. Substrate specificity of a proteolytic enzyme isolated from a mutant of Pseudomonas fragi. J Biol Chem 255:839-40 (1980) PMID:7188696
  Ingrosso D et al. Specificity of endoproteinase Asp-N (Pseudomonas fragi): cleavage at glutamyl residues in two proteins. Biochem Biophys Res Commun 162:1528-34 (1989) PMID:2669754
